MNXR168000: reaction in the MetaNetX namespace

Reaction: 1-hexanoyl-sn-glycero-3-phosphocholine (MNXM1103778) + H2O (WATER) = 1-hexanoyl-sn-glycero-3-phosphate (MNXM146810) + H(+) (MNXM1) + choline (MNXM90)
Mass and charge balanced.
Compounds:
- 1-hexanoyl-sn-glycero-3-phosphocholine (MNXM1103778; chebi:78215), C14H30NO7P, charge 0, SMILES CCCCCC(=O)OC[C@@H](O)COP(=O)([O-])OCC[N+](C)(C)C
- H2O (WATER; mnx:WATER), H2O, charge 0, SMILES [H]O[H]
- 1-hexanoyl-sn-glycero-3-phosphate (MNXM146810; chebi:78223), C9H17O7P, charge -2, SMILES CCCCCC(=O)OC[C@@H](O)COP(=O)([O-])[O-]
- H(+) (MNXM1; mnx:PROTON), H, charge 1, SMILES [H+]
- choline (MNXM90; chebi:15354), C5H14NO, charge 1, SMILES C[N+](C)(C)CCO

The same reaction in each source database:
- Rhea 41400: 1-hexanoyl-sn-glycero-3-phosphocholine + H2O = 1-hexanoyl-sn-glycero-3-phosphate + choline + H(+)
